8-phenyl-6a,7,8,9,9a,10-hexahydro-6H-isoindolo(5,6-g)quinoxaline-7,9-dione
Homo sapiens, Comparative Toxicogenomics Database, MeSH C556801

Interactions in context:
- 8-phenyl-6a,7,8,9,9a,10-hexahydro-6H-isoindolo(5,6-g)quinoxaline-7,9-dione inhibits the reaction [1-Methyl-4-phenylpyridinium results in increased expression of BAX mRNA] (PMID 20946892)
- 8-phenyl-6a,7,8,9,9a,10-hexahydro-6H-isoindolo(5,6-g)quinoxaline-7,9-dione inhibits the reaction [1-Methyl-4-phenylpyridinium results in decreased expression of BCL2 mRNA] (PMID 20946892)
- 8-phenyl-6a,7,8,9,9a,10-hexahydro-6H-isoindolo(5,6-g)quinoxaline-7,9-dione inhibits the reaction [1-Methyl-4-phenylpyridinium results in increased activity of CASP3 protein] (PMID 20946892)
- 8-phenyl-6a,7,8,9,9a,10-hexahydro-6H-isoindolo(5,6-g)quinoxaline-7,9-dione inhibits the reaction [1-Methyl-4-phenylpyridinium results in increased phosphorylation of JUN protein] (PMID 20946892)
- 8-phenyl-6a,7,8,9,9a,10-hexahydro-6H-isoindolo(5,6-g)quinoxaline-7,9-dione inhibits the reaction [1-Methyl-4-phenylpyridinium results in increased phosphorylation of MAP3K5 protein] (PMID 20946892)
- 8-phenyl-6a,7,8,9,9a,10-hexahydro-6H-isoindolo(5,6-g)quinoxaline-7,9-dione inhibits the reaction [1-Methyl-4-phenylpyridinium results in increased phosphorylation of MAPK9 protein] (PMID 20946892)
- 8-phenyl-6a,7,8,9,9a,10-hexahydro-6H-isoindolo(5,6-g)quinoxaline-7,9-dione inhibits the reaction [1-Methyl-4-phenylpyridinium results in increased cleavage of PARP1 protein] (PMID 20946892)

Effects on cell and tissue processes:
- 8-phenyl-6a,7,8,9,9a,10-hexahydro-6H-isoindolo(5,6-g)quinoxaline-7,9-dione inhibits the reaction [1-Methyl-4-phenylpyridinium results in increased apoptotic process], in Neurons, Cell Line, Tumor (PMID 20946892)
- 8-phenyl-6a,7,8,9,9a,10-hexahydro-6H-isoindolo(5,6-g)quinoxaline-7,9-dione inhibits the reaction [1-Methyl-4-phenylpyridinium results in increased cell death], in Neurons, Cell Line, Tumor (PMID 20946892)
- 8-phenyl-6a,7,8,9,9a,10-hexahydro-6H-isoindolo(5,6-g)quinoxaline-7,9-dione inhibits the reaction [1-Methyl-4-phenylpyridinium inhibits the reaction [Tretinoin results in increased neuron differentiation]], in Neurons, Cell Line, Tumor (PMID 20946892)
- 8-phenyl-6a,7,8,9,9a,10-hexahydro-6H-isoindolo(5,6-g)quinoxaline-7,9-dione inhibits the reaction [1-Methyl-4-phenylpyridinium results in increased reactive oxygen species biosynthetic process], in Neurons, Cell Line, Tumor (PMID 20946892)
